KERATAN SULFATE SYNTHESIS in Cricetulus griseus
Subsystem of iCHOv1, a genome-scale metabolic model of Cricetulus griseus. It holds 59 reactions and 21 genes.

reaction | equation | compartment | EC | gene rule | PMID
G14T18g: Beta-N-acetylglucosaminylglycopeptide beta-1,4-galactosyltransferase, Golgi | Core4 g + 2 UDPgalactose -> 2 H+ + Keratan sulfate II biosynthesis, precursor 1 + 2 UDP | golgi apparatus | - | B4galt5 or B4galt1 or B4galt3 or B4galt2 | -
S23T4g: Beta-galactoside alpha-2,3-sialyltransferase | CMP-N-acetylneuraminate + Keratan sulfate II biosynthesis, precursor 1 -> CMP + H+ + Keratan sulfate II boisynthesis, precursor 2 | golgi apparatus | - | St3gal4 or LOC100754088 or St3gal2 | -
AG13T16g: N-acetyllactosaminide beta-1,3-N-acetylglucosaminyltransferase, Golgi apparatus | Keratan sulfate II boisynthesis, precursor 2 + UDP-N-acetyl-D-glucosamine -> H+ + Keratan sulfate II biosynthesis, precursor 3 + UDP | golgi apparatus | - | B3gnt2 or B3gnt4 or B4gat1 or B3gnt7 or B3gntl1 or B3gnt3 or 103161689 or B3gnt8 | -
G14T19g: Beta-N-acetylglucosaminylglycopeptide beta-1,4-galactosyltransferase, Golgi | Keratan sulfate II biosynthesis, precursor 3 + UDPgalactose -> H+ + Keratan sulfate II biosynthesis, precursor 4 + UDP | golgi apparatus | - | B4galt5 or B4galt1 or B4galt3 or B4galt2 | -
AG13T17g: N-acetyllactosaminide beta-1,3-N-acetylglucosaminyltransferase, Golgi apparatus | Keratan sulfate II biosynthesis, precursor 4 + UDP-N-acetyl-D-glucosamine -> H+ + Keratan sulfate II biosynthesis, precursor 5 + UDP | golgi apparatus | - | B3gnt2 or B3gnt4 or B4gat1 or B3gnt7 or B3gntl1 or B3gnt3 or 103161689 or B3gnt8 | -
S6T16g: Galactose/N-acetylglucosamine 6-O-sulfotransferase, Golgi apparatus | Keratan sulfate II biosynthesis, precursor 5 + 3'-Phosphoadenylyl sulfate -> H+ + Keratan sulfate II biosynthesis, precursor 6 + Adenosine 3',5'-bisphosphate | golgi apparatus | - | Chst2 or Chst4 or Chst6 or Chst6 | -
G14T20g: Beta-N-acetylglucosaminylglycopeptide beta-1,4-galactosyltransferase, Golgi | Keratan sulfate II biosynthesis, precursor 6 + UDPgalactose -> H+ + Keratan sulfate II biosynthesis, precursor 7 + UDP | golgi apparatus | - | B4galt5 or B4galt1 or B4galt3 or B4galt2 | -
AG13T18g: N-acetyllactosaminide beta-1,3-N-acetylglucosaminyltransferase, Golgi apparatus | Keratan sulfate II biosynthesis, precursor 7 + UDP-N-acetyl-D-glucosamine -> H+ + Keratan sulfate II biosynthesis, precursor 8 + UDP | golgi apparatus | - | B3gnt2 or B3gnt4 or B4gat1 or B3gnt7 or B3gntl1 or B3gnt3 or 103161689 or B3gnt8 | -
S6T17g: Galactose/N-acetylglucosamine 6-O-sulfotransferase, Golgi apparatus | Keratan sulfate II biosynthesis, precursor 8 + 3'-Phosphoadenylyl sulfate -> H+ + Keratan sulfate II biosynthesis, precursor 9 + Adenosine 3',5'-bisphosphate | golgi apparatus | - | Chst2 or Chst4 or Chst6 or Chst6 | -
G14T21g: Beta-N-acetylglucosaminylglycopeptide beta-1,4-galactosyltransferase, Golgi | Keratan sulfate II biosynthesis, precursor 9 + UDPgalactose -> H+ + Keratan sulfate II biosynthesis, precursor 10 + UDP | golgi apparatus | - | B4galt5 or B4galt1 or B4galt3 or B4galt2 | -
S6T18g: Galactose/N-acetylglucosamine 6-O-sulfotransferase, Golgi apparatus | Keratan sulfate II biosynthesis, precursor 10 + 3'-Phosphoadenylyl sulfate -> H+ + Keratan sulfate II (core 4-linked) + Adenosine 3',5'-bisphosphate | golgi apparatus | - | Chst1 or Chst3 | -
S23T3g: Beta-galactoside alpha-2,3-sialyltransferase (complex N-glycan) | CMP-N-acetylneuraminate + {[galactosyl-(1,4)-N-Acetyl-glucosaminyl-(1,2)-mannosyl-(1,3)-],[N-acetyl-glucosaminyl-(1,2)-mannosyl-(1,6)-]mannosyl-(1,4)-N-acetyl-glucosaminyl-(1,4)-[fucosyl-(1,6)]-N-acetyl-glucosaminyl}asparagine -> CMP + H+ + Keratan sulfate I biosynthesis, precursor 1 | golgi apparatus | - | St3gal3 | -
AG13T4g: N-acetyllactosaminide beta-1,3-N-acetylglucosaminyltransferase, Golgi apparatus | Keratan sulfate I biosynthesis, precursor 1 + UDP-N-acetyl-D-glucosamine -> H+ + Keratan sulfate I biosynthesis, precursor 2 + UDP | golgi apparatus | - | B3gnt2 or B3gnt4 or B4gat1 or B3gnt7 or B3gntl1 or B3gnt3 or 103161689 or B3gnt8 | -
G14T6g: Beta-N-acetylglucosaminylglycopeptide beta-1,4-galactosyltransferase, Golgi | Keratan sulfate I biosynthesis, precursor 2 + UDPgalactose -> H+ + Keratan sulfate I biosynthesis, precursor 3 + UDP | golgi apparatus | - | B4galt5 or B4galt1 or B4galt3 or B4galt2 | -
AG13T5g: N-acetyllactosaminide beta-1,3-N-acetylglucosaminyltransferase, Golgi apparatus | Keratan sulfate I biosynthesis, precursor 3 + UDP-N-acetyl-D-glucosamine -> H+ + Keratan sulfate I biosynthesis, precursor 4 + UDP | golgi apparatus | - | B3gnt2 or B3gnt4 or B4gat1 or B3gnt7 or B3gntl1 or B3gnt3 or 103161689 or B3gnt8 | -
S6T4g: Galactose/N-acetylglucosamine 6-O-sulfotransferase, Golgi apparatus | Keratan sulfate I biosynthesis, precursor 4 + 3'-Phosphoadenylyl sulfate -> H+ + Keratan sulfate I biosynthesis, precursor 5 + Adenosine 3',5'-bisphosphate | golgi apparatus | - | Chst2 or Chst4 or Chst6 or Chst6 | -
G14T7g: Beta-N-acetylglucosaminylglycopeptide beta-1,4-galactosyltransferase, Golgi | Keratan sulfate I biosynthesis, precursor 5 + UDPgalactose -> H+ + Keratan sulfate I biosynthesis, precursor 6 + UDP | golgi apparatus | - | B4galt5 or B4galt1 or B4galt3 or B4galt2 | -
AG13T6g: N-acetyllactosaminide beta-1,3-N-acetylglucosaminyltransferase, Golgi apparatus | Keratan sulfate I biosynthesis, precursor 6 + UDP-N-acetyl-D-glucosamine -> H+ + Keratan sulfate I biosynthesis, precursor 7 + UDP | golgi apparatus | - | B3gnt2 or B3gnt4 or B4gat1 or B3gnt7 or B3gntl1 or B3gnt3 or 103161689 or B3gnt8 | -
S6T5g: Galactose/N-acetylglucosamine 6-O-sulfotransferase, Golgi apparatus | Keratan sulfate I biosynthesis, precursor 7 + 3'-Phosphoadenylyl sulfate -> H+ + Keratan sulfate I biosynthesis, precursor 8 + Adenosine 3',5'-bisphosphate | golgi apparatus | - | Chst2 or Chst4 or Chst6 or Chst6 | -
G14T8g: Beta-N-acetylglucosaminylglycopeptide beta-1,4-galactosyltransferase, Golgi | Keratan sulfate I biosynthesis, precursor 8 + UDPgalactose -> H+ + Keratan sulfate I biosynthesis, precursor 9 + UDP | golgi apparatus | - | B4galt5 or B4galt1 or B4galt3 or B4galt2 | -
AG13T7g: N-acetyllactosaminide beta-1,3-N-acetylglucosaminyltransferase, Golgi apparatus | Keratan sulfate I biosynthesis, precursor 9 + UDP-N-acetyl-D-glucosamine -> H+ + Keratan sulfate I biosynthesis, precursor 10 + UDP | golgi apparatus | - | B3gnt2 or B3gnt4 or B4gat1 or B3gnt7 or B3gntl1 or B3gnt3 or 103161689 or B3gnt8 | -
S6T6g: Galactose/N-acetylglucosamine 6-O-sulfotransferase, Golgi apparatus | Keratan sulfate I biosynthesis, precursor 10 + 3'-Phosphoadenylyl sulfate -> H+ + Keratan sulfate I biosynthesis, precursor 11 + Adenosine 3',5'-bisphosphate | golgi apparatus | - | Chst2 or Chst4 or Chst6 or Chst6 | -
G14T9g: Beta-N-acetylglucosaminylglycopeptide beta-1,4-galactosyltransferase, Golgi | Keratan sulfate I biosynthesis, precursor 11 + UDPgalactose -> H+ + Keratan sulfate I biosynthesis, precursor 12 + UDP | golgi apparatus | - | B4galt5 or B4galt1 or B4galt3 or B4galt2 | -
AG13T8g: N-acetyllactosaminide beta-1,3-N-acetylglucosaminyltransferase, Golgi apparatus | Keratan sulfate I biosynthesis, precursor 12 + UDP-N-acetyl-D-glucosamine -> H+ + Keratan sulfate I biosynthesis, precursor 13 + UDP | golgi apparatus | - | B3gnt2 or B3gnt4 or B4gat1 or B3gnt7 or B3gntl1 or B3gnt3 or 103161689 or B3gnt8 | -
S6T7g: Galactose/N-acetylglucosamine 6-O-sulfotransferase, Golgi apparatus | Keratan sulfate I biosynthesis, precursor 13 + 3'-Phosphoadenylyl sulfate -> H+ + Keratan sulfate I biosynthesis, precursor 14 + Adenosine 3',5'-bisphosphate | golgi apparatus | - | Chst2 or Chst4 or Chst6 or Chst6 | -
G14T10g: Beta-N-acetylglucosaminylglycopeptide beta-1,4-galactosyltransferase, Golgi | Keratan sulfate I biosynthesis, precursor 14 + UDPgalactose -> H+ + Keratan sulfate I biosynthesis, precursor 15 + UDP | golgi apparatus | - | B4galt5 or B4galt1 or B4galt3 or B4galt2 | -
AG13T9g: N-acetyllactosaminide beta-1,3-N-acetylglucosaminyltransferase, Golgi apparatus | Keratan sulfate I biosynthesis, precursor 15 + UDP-N-acetyl-D-glucosamine -> H+ + Keratan sulfate I biosynthesis, precursor 16 + UDP | golgi apparatus | - | B3gnt2 or B3gnt4 or B4gat1 or B3gnt7 or B3gntl1 or B3gnt3 or 103161689 or B3gnt8 | -
S6T8g: Galactose/N-acetylglucosamine 6-O-sulfotransferase, Golgi apparatus | Keratan sulfate I biosynthesis, precursor 16 + 3'-Phosphoadenylyl sulfate -> H+ + Keratan sulfate I biosynthesis, precursor 17 + Adenosine 3',5'-bisphosphate | golgi apparatus | - | Chst2 or Chst4 or Chst6 or Chst6 | -
G14T11g: Beta-N-acetylglucosaminylglycopeptide beta-1,4-galactosyltransferase, Golgi | Keratan sulfate I biosynthesis, precursor 17 + UDPgalactose -> H+ + Keratan sulfate I biosynthesis, precursor 18 + UDP | golgi apparatus | - | B4galt5 or B4galt1 or B4galt3 or B4galt2 | -
AG13T10g: N-acetyllactosaminide beta-1,3-N-acetylglucosaminyltransferase, Golgi apparatus | Keratan sulfate I biosynthesis, precursor 18 + UDP-N-acetyl-D-glucosamine -> H+ + Keratan sulfate I biosynthesis, precursor 19 + UDP | golgi apparatus | - | B3gnt2 or B3gnt4 or B4gat1 or B3gnt7 or B3gntl1 or B3gnt3 or 103161689 or B3gnt8 | -
S6T9g: Galactose/N-acetylglucosamine 6-O-sulfotransferase, Golgi apparatus | Keratan sulfate I biosynthesis, precursor 19 + 3'-Phosphoadenylyl sulfate -> H+ + Keratan sulfate I biosynthesis, precursor 20 + Adenosine 3',5'-bisphosphate | golgi apparatus | - | Chst2 or Chst4 or Chst6 or Chst6 | -
G14T12g: Beta-N-acetylglucosaminylglycopeptide beta-1,4-galactosyltransferase, Golgi | Keratan sulfate I biosynthesis, precursor 20 + UDPgalactose -> H+ + Keratan sulfate I biosynthesis, precursor 21 + UDP | golgi apparatus | - | B4galt5 or B4galt1 or B4galt3 or B4galt2 | -
AG13T11g: N-acetyllactosaminide beta-1,3-N-acetylglucosaminyltransferase, Golgi apparatus | Keratan sulfate I biosynthesis, precursor 21 + UDP-N-acetyl-D-glucosamine -> H+ + Keratan sulfate I biosynthesis, precursor 22 + UDP | golgi apparatus | - | B3gnt2 or B3gnt4 or B4gat1 or B3gnt7 or B3gntl1 or B3gnt3 or 103161689 or B3gnt8 | -
S6T10g: Galactose/N-acetylglucosamine 6-O-sulfotransferase, Golgi apparatus | Keratan sulfate I biosynthesis, precursor 22 + 3'-Phosphoadenylyl sulfate -> H+ + Keratan sulfate I biosynthesis, precursor 23 + Adenosine 3',5'-bisphosphate | golgi apparatus | - | Chst2 or Chst4 or Chst6 or Chst6 | -
G14T13g: Beta-N-acetylglucosaminylglycopeptide beta-1,4-galactosyltransferase, Golgi | Keratan sulfate I biosynthesis, precursor 23 + UDPgalactose -> H+ + Keratan sulfate I biosynthesis, precursor 24 + UDP | golgi apparatus | - | B4galt5 or B4galt1 or B4galt3 or B4galt2 | -
AG13T12g: N-acetyllactosaminide beta-1,3-N-acetylglucosaminyltransferase, Golgi apparatus | Keratan sulfate I biosynthesis, precursor 24 + UDP-N-acetyl-D-glucosamine -> H+ + Keratan sulfate I biosynthesis, precursor 25 + UDP | golgi apparatus | - | B3gnt2 or B3gnt4 or B4gat1 or B3gnt7 or B3gntl1 or B3gnt3 or 103161689 or B3gnt8 | -
S6T11g: Galactose/N-acetylglucosamine 6-O-sulfotransferase, Golgi apparatus | Keratan sulfate I biosynthesis, precursor 25 + 3'-Phosphoadenylyl sulfate -> H+ + Keratan sulfate I biosynthesis, precursor 26 + Adenosine 3',5'-bisphosphate | golgi apparatus | - | Chst2 or Chst4 or Chst6 or Chst6 | -
G14T14g: Beta-N-acetylglucosaminylglycopeptide beta-1,4-galactosyltransferase, Golgi | Keratan sulfate I biosynthesis, precursor 26 + UDPgalactose -> H+ + Keratan sulfate I biosynthesis, precursor 27 + UDP | golgi apparatus | - | B4galt5 or B4galt1 or B4galt3 or B4galt2 | -
AG13T13g: N-acetyllactosaminide beta-1,3-N-acetylglucosaminyltransferase, Golgi apparatus | Keratan sulfate I biosynthesis, precursor 27 + UDP-N-acetyl-D-glucosamine -> H+ + Keratan sulfate I biosynthesis, precursor 28 + UDP | golgi apparatus | - | B3gnt2 or B3gnt4 or B4gat1 or B3gnt7 or B3gntl1 or B3gnt3 or 103161689 or B3gnt8 | -
S6T12g: Galactose/N-acetylglucosamine 6-O-sulfotransferase, Golgi apparatus | Keratan sulfate I biosynthesis, precursor 28 + 3'-Phosphoadenylyl sulfate -> H+ + Keratan sulfate I biosynthesis, precursor 29 + Adenosine 3',5'-bisphosphate | golgi apparatus | - | Chst2 or Chst4 or Chst6 or Chst6 | -
G14T15g: Beta-N-acetylglucosaminylglycopeptide beta-1,4-galactosyltransferase, Golgi | Keratan sulfate I biosynthesis, precursor 29 + UDPgalactose -> H+ + Keratan sulfate I biosynthesis, precursor 30 + UDP | golgi apparatus | - | B4galt5 or B4galt1 or B4galt3 or B4galt2 | -
AG13T14g: N-acetyllactosaminide beta-1,3-N-acetylglucosaminyltransferase, Golgi apparatus | Keratan sulfate I biosynthesis, precursor 30 + UDP-N-acetyl-D-glucosamine -> H+ + Keratan sulfate I biosynthesis, precursor 31 + UDP | golgi apparatus | - | B3gnt2 or B3gnt4 or B4gat1 or B3gnt7 or B3gntl1 or B3gnt3 or 103161689 or B3gnt8 | -
S6T13g: Galactose/N-acetylglucosamine 6-O-sulfotransferase, Golgi apparatus | Keratan sulfate I biosynthesis, precursor 31 + 3'-Phosphoadenylyl sulfate -> H+ + Keratan sulfate I biosynthesis, precursor 32 + Adenosine 3',5'-bisphosphate | golgi apparatus | - | Chst2 or Chst4 or Chst6 or Chst6 | -
G14T16g: Beta-N-acetylglucosaminylglycopeptide beta-1,4-galactosyltransferase, Golgi | Keratan sulfate I biosynthesis, precursor 32 + UDPgalactose -> H+ + Keratan sulfate I biosynthesis, precursor 33 + UDP | golgi apparatus | - | B4galt5 or B4galt1 or B4galt3 or B4galt2 | -
AG13T15g: N-acetyllactosaminide beta-1,3-N-acetylglucosaminyltransferase, Golgi apparatus | Keratan sulfate I biosynthesis, precursor 33 + UDP-N-acetyl-D-glucosamine -> H+ + Keratan sulfate I biosynthesis, precursor 34 + UDP | golgi apparatus | - | B3gnt2 or B3gnt4 or B4gat1 or B3gnt7 or B3gntl1 or B3gnt3 or 103161689 or B3gnt8 | -
S6T14g: Galactose/N-acetylglucosamine 6-O-sulfotransferase, Golgi apparatus | Keratan sulfate I biosynthesis, precursor 34 + 3'-Phosphoadenylyl sulfate -> H+ + Keratan sulfate I biosynthesis, precursor 35 + Adenosine 3',5'-bisphosphate | golgi apparatus | - | Chst2 or Chst4 or Chst6 or Chst6 | -
G14T17g: Beta-N-acetylglucosaminylglycopeptide beta-1,4-galactosyltransferase, Golgi | Keratan sulfate I biosynthesis, precursor 35 + UDPgalactose -> H+ + Keratan sulfate I biosynthesis, precursor 36 + UDP | golgi apparatus | - | B4galt5 or B4galt1 or B4galt3 or B4galt2 | -
S6T15g: Galactose/N-acetylglucosamine 6-O-sulfotransferase, Golgi apparatus | Keratan sulfate I biosynthesis, precursor 36 + 3'-Phosphoadenylyl sulfate -> H+ + Keratan sulfate I + Adenosine 3',5'-bisphosphate | golgi apparatus | - | Chst1 or Chst3 | -
S23T2g: Beta-galactoside alpha-2,3-sialyltransferase (core 2) | CMP-N-acetylneuraminate + Core2 g -> CMP + H+ + Keratan sulfate II biosynthesis, precursor 1 | golgi apparatus | - | St3gal4 or LOC100754088 or St3gal2 | -
G14T2g: Beta-N-acetylglucosaminylglycopeptide beta-1,4-galactosyltransferase, Golgi | Keratan sulfate II biosynthesis, precursor 1 + UDPgalactose -> H+ + Keratan sulfate II biosynthesis, precursor 2 + UDP | golgi apparatus | - | B4galt5 or B4galt1 or B4galt3 or B4galt2 | -
AG13T1g: N-acetyllactosaminide beta-1,3-N-acetylglucosaminyltransferase, Golgi apparatus | Keratan sulfate II biosynthesis, precursor 2 + UDP-N-acetyl-D-glucosamine -> H+ + Keratan sulfate II biosynthesis, precursor 3 + UDP | golgi apparatus | - | B3gnt2 or B3gnt4 or B4gat1 or B3gnt7 or B3gntl1 or B3gnt3 or 103161689 or B3gnt8 | -
G14T3g: Beta-N-acetylglucosaminylglycopeptide beta-1,4-galactosyltransferase, Golgi | Keratan sulfate II biosynthesis, precursor 3 + UDPgalactose -> H+ + Keratan sulfate II biosynthesis, precursor 4 + UDP | golgi apparatus | - | B4galt5 or B4galt1 or B4galt3 or B4galt2 | -
AG13T2g: N-acetyllactosaminide beta-1,3-N-acetylglucosaminyltransferase, Golgi apparatus | Keratan sulfate II biosynthesis, precursor 4 + UDP-N-acetyl-D-glucosamine -> H+ + Keratan sulfate II biosynthesis, precursor 5 + UDP | golgi apparatus | - | B3gnt2 or B3gnt4 or B4gat1 or B3gnt7 or B3gntl1 or B3gnt3 or 103161689 or B3gnt8 | -
S6T1g: Galactose/N-acetylglucosamine 6-O-sulfotransferase, Golgi apparatus | Keratan sulfate II biosynthesis, precursor 5 + 3'-Phosphoadenylyl sulfate -> H+ + Keratan sulfate II biosynthesis, precursor 6 + Adenosine 3',5'-bisphosphate | golgi apparatus | - | Chst2 or Chst4 or Chst6 or Chst6 | -
G14T4g: Beta-N-acetylglucosaminylglycopeptide beta-1,4-galactosyltransferase, Golgi | Keratan sulfate II biosynthesis, precursor 6 + UDPgalactose -> H+ + Keratan sulfate II biosynthesis, precursor 7 + UDP | golgi apparatus | - | B4galt5 or B4galt1 or B4galt3 or B4galt2 | -
AG13T3g: N-acetyllactosaminide beta-1,3-N-acetylglucosaminyltransferase, Golgi apparatus | Keratan sulfate II biosynthesis, precursor 7 + UDP-N-acetyl-D-glucosamine -> H+ + Keratan sulfate II biosynthesis, precursor 8 + UDP | golgi apparatus | - | B3gnt2 or B3gnt4 or B4gat1 or B3gnt7 or B3gntl1 or B3gnt3 or 103161689 or B3gnt8 | -
S6T2g: Galactose/N-acetylglucosamine 6-O-sulfotransferase, Golgi apparatus | Keratan sulfate II biosynthesis, precursor 8 + 3'-Phosphoadenylyl sulfate -> H+ + Keratan sulfate II biosynthesis, precursor 9 + Adenosine 3',5'-bisphosphate | golgi apparatus | - | Chst2 or Chst4 or Chst6 or Chst6 | -
G14T5g: Beta-N-acetylglucosaminylglycopeptide beta-1,4-galactosyltransferase, Golgi | Keratan sulfate II biosynthesis, precursor 9 + UDPgalactose -> H+ + Keratan sulfate II biosynthesis, precursor 10 + UDP | golgi apparatus | - | B4galt5 or B4galt1 or B4galt3 or B4galt2 | -
S6T3g: Galactose/N-acetylglucosamine 6-O-sulfotransferase, Golgi apparatus | Keratan sulfate II biosynthesis, precursor 10 + 3'-Phosphoadenylyl sulfate -> H+ + Keratan sulfate II (core 2-linked) + Adenosine 3',5'-bisphosphate | golgi apparatus | - | Chst1 or Chst3 | -

Genes: B3gnt2, B3gnt4, B4gat1, B3gnt7, B3gntl1, B3gnt3, 103161689, B3gnt8, B4galt5, B4galt1, B4galt3, B4galt2, St3gal3, St3gal4, LOC100754088, St3gal2, Chst2, Chst4, Chst6, Chst1, Chst3